Reaction: dCMP + NDP = 2'-deoxycytidine + NTP
Not balanced or not checked.

The same reaction in each source database:
- ModelSEED: NTP + Deoxycytidine = H+ + dCMP + NDP

Names: NTP:deoxycitidine 5'-phosphotransferase; R02321; deoxycytidine kinase
EC numbers: 2.7.1.74 (deoxycytidine kinase)
Source identifiers: ModelSEED rxn01668
MetaNetX MNXR147616
